Reaction: NADP+ + Oxalosuccinate <-> H+ + NADPH + CO2 + 2-Oxoglutarate (SABIO-RK)

Escherichia coli: isocitrate dehydrogenase (NADP+) (EC 1.1.1.42), icd (P08200). Source: Mutational analysis of the catalytic residues lysine 230 and tyrosine 160 in the NADP(+)-dependent isocitrate dehydrogenase from Escherichia coli (PMID 7819221).
  Oxalosuccinate + NADP+ => CO2 + 2-Oxoglutarate + H+ + NADPH; recombinant; pH 7.8; kcat/Km(Oxalosuccinate) 9.36e+04 M^-1 s^-1, Km(Oxalosuccinate) 0.00022 M, kcat 20.6 s^-1
  Oxalosuccinate + NADP+ => CO2 + 2-Oxoglutarate + NADPH + H+; recombinant; pH 7.8; Km(Oxalosuccinate) 0.00022 M, kcat/Km(Oxalosuccinate) 1.65e+05 M^-1 s^-1, kcat 36.2 s^-1
Zea mays: isocitrate dehydrogenase (NADP+) (EC 1.1.1.42). Source: Purification, properties, and kinetic observations on the isoenzymes of NADP isocitrate dehydrogenase of maize (PMID 10847).
  Oxalosuccinate + NADP+ => H+ + NADPH + 2-Oxoglutarate + CO2; tissue seed; rate law Michaelis-Menten; pH 7.4, 23 °C; Km(Oxalosuccinate) 0.00045 M, concentration(NADP+) 0.001 M, concentration(Oxalosuccinate) 0 to 0.005 M